paerucumarin biosynthesis protein PvcD (pvcD, PA2257)

Organism: Pseudomonas aeruginosa PAO1
Location: Periplasmic
Specific function: electron carrier activity, heme binding, iron ion binding

Gene Ontology:
Component: periplasmic space
Function: electron carrier activity; heme binding; iron ion binding